Pathway figure: Some examples of 13C-labelling patterns in brain metabolism, based on results with singly labelled substrates ()
Paper: 13C-labelled microdialysis studies of cerebral metabolism in TBI patients. Keri L.H. Carpenter, et al. Eur J Pharm Sci. 2014 Jun 16;57(100):87-97. PMC4013834, F3

Caption: Some examples of 13C-labelling patterns in brain metabolism, based on results with singly labelled substrates (). Turquoise fills indicate 13C atoms. Yellow highlight indicates the metabolic pathway by which 13C-labelled lactate is processed via the TCA cycle, emerging as 13C-labelled glutamate or 13C-labelled glutamine that can be recovered in brain microdialysates. (For interpretation of the references to colour in this figure legend, the reader is referred to the web version of this article.)
